Pentylenetetrazole
Mus musculus, Comparative Toxicogenomics Database, MeSH D010433

Pentylenetetrazole results in increased expression of mRNA:
- Nr4a1, Nr4a2 (PMID 8164692)
- Fos (PMID 3037702)

Pentylenetetrazole results in decreased activity of protein:
- Alad (PMID 25490531)
- Cat (PMID 32450180)

Pentylenetetrazole results in decreased expression of protein:
- Bdnf, Hmox1 (PMID 32450180)

Pentylenetetrazole results in increased expression of protein:
- Fos (PMID 15857624)
- Vegfa (PMID 32450180)

Interactions in context:
- ABAT mRNA results in increased susceptibility to Pentylenetetrazole (PMID 10850552)
- ADORA2A protein affects the susceptibility to Pentylenetetrazole (PMID 19488739)
- carvacryl acetate inhibits the reaction [Pentylenetetrazole results in decreased activity of ALAD protein] (PMID 25490531)
- daidzin inhibits the reaction [Pentylenetetrazole results in decreased expression of BDNF protein] (PMID 32450180)
- Diazepam inhibits the reaction [Pentylenetetrazole results in decreased expression of BDNF protein] (PMID 32450180)
- daidzin inhibits the reaction [Pentylenetetrazole results in decreased activity of CAT protein] (PMID 32450180)
- Diazepam inhibits the reaction [Pentylenetetrazole results in decreased activity of CAT protein] (PMID 32450180)
- CNR1 gene mutant form results in increased susceptibility to Pentylenetetrazole (PMID 26460022)
- [[Apomorphine binds to and results in increased activity of DRD1 protein] co-treated with [Apomorphine binds to and results in increased activity of DRD2 protein]] results in decreased susceptibility to Pentylenetetrazole (PMID 8103921)
- Raclopride inhibits the reaction [[[Apomorphine binds to and results in increased activity of DRD1 protein] co-treated with [Apomorphine binds to and results in increased activity of DRD2 protein]] results in decreased susceptibility to Pentylenetetrazole] (PMID 8103921)
- SCH 23390 inhibits the reaction [[[Apomorphine binds to and results in increased activity of DRD1 protein] co-treated with [Apomorphine binds to and results in increased activity of DRD2 protein]] results in decreased susceptibility to Pentylenetetrazole] (PMID 8103921)
- Diazepam inhibits the reaction [Pentylenetetrazole results in increased expression of FOS mRNA] (PMID 3037702)
- Pentobarbital inhibits the reaction [Pentylenetetrazole results in increased expression of FOS mRNA] (PMID 3037702)
- GAD2 gene mutant form results in increased susceptibility to Pentylenetetrazole (PMID 8954991)
- daidzin inhibits the reaction [Pentylenetetrazole results in decreased expression of HMOX1 protein] (PMID 32450180)
- Diazepam inhibits the reaction [Pentylenetetrazole results in decreased expression of HMOX1 protein] (PMID 32450180)
- MPDZ protein affects the susceptibility to Pentylenetetrazole (PMID 14960011)
- Dexamethasone inhibits the reaction [Pentylenetetrazole results in increased expression of NR4A1 mRNA] (PMID 8164692)
- NRP2 protein affects the susceptibility to Pentylenetetrazole (PMID 18657176)
- OPRK1 gene results in decreased susceptibility to Pentylenetetrazole (PMID 17126860)
- PAM protein affects the susceptibility to Pentylenetetrazole (PMID 19815072)
- SLC6A2 protein results in increased susceptibility to Pentylenetetrazole (PMID 15911120)
- daidzin inhibits the reaction [Pentylenetetrazole results in increased expression of VEGFA protein] (PMID 32450180)
- Diazepam inhibits the reaction [Pentylenetetrazole results in increased expression of VEGFA protein] (PMID 32450180)

Effects on cell and tissue processes:
- daidzin inhibits the reaction [Pentylenetetrazole results in increased cellular response to DNA damage stimulus], in Hippocampus, Neurons (PMID 32450180)
- daidzin inhibits the reaction [Pentylenetetrazole results in increased cellular response to DNA damage stimulus], in Prefrontal Cortex, Neurons (PMID 32450180)
- daidzin inhibits the reaction [Pentylenetetrazole results in increased cellular response to DNA damage stimulus], in Thalamus, Neurons (PMID 32450180)
- Diazepam inhibits the reaction [Pentylenetetrazole results in increased cellular response to DNA damage stimulus], in Hippocampus, Neurons (PMID 32450180)
- Diazepam inhibits the reaction [Pentylenetetrazole results in increased cellular response to DNA damage stimulus], in Prefrontal Cortex, Neurons (PMID 32450180)
- Diazepam inhibits the reaction [Pentylenetetrazole results in increased cellular response to DNA damage stimulus], in Thalamus, Neurons (PMID 32450180)
- Pentylenetetrazole results in increased cellular response to DNA damage stimulus, in Hippocampus, Neurons (PMID 32450180)
- Pentylenetetrazole results in increased cellular response to DNA damage stimulus, in Prefrontal Cortex, Neurons (PMID 32450180)
- Pentylenetetrazole results in increased cellular response to DNA damage stimulus, in Thalamus, Neurons (PMID 32450180)
- Metformin inhibits the reaction [Pentylenetetrazole results in increased detection of oxidative stress], in Brain (PMID 24802403)
- Pentylenetetrazole results in increased detection of oxidative stress, in Brain (PMID 24802403)
- daidzin inhibits the reaction [[Pentylenetetrazole affects establishment of blood-brain barrier] which results in increased uptake of Evans Blue], in Brain (PMID 32450180)
- Diazepam inhibits the reaction [[Pentylenetetrazole affects establishment of blood-brain barrier] which results in increased uptake of Evans Blue], in Brain (PMID 32450180)
- Pentylenetetrazole affects establishment of blood-brain barrier, in Brain (PMID 32450180)
- [Pentylenetetrazole affects establishment of blood-brain barrier] which results in increased uptake of Evans Blue, in Brain (PMID 32450180)
- daidzin inhibits the reaction [[Pentylenetetrazole affects lipid catabolic process] which results in increased abundance of Malondialdehyde], in Prefrontal Cortex (PMID 32450180)
- daidzin inhibits the reaction [[Pentylenetetrazole affects lipid catabolic process] which results in increased abundance of Malondialdehyde], in Hippocampus (PMID 32450180)
- daidzin inhibits the reaction [[Pentylenetetrazole affects lipid catabolic process] which results in increased abundance of Malondialdehyde], in Thalamus (PMID 32450180)
- Diazepam inhibits the reaction [[Pentylenetetrazole affects lipid catabolic process] which results in increased abundance of Malondialdehyde], in Prefrontal Cortex (PMID 32450180)
- Diazepam inhibits the reaction [[Pentylenetetrazole affects lipid catabolic process] which results in increased abundance of Malondialdehyde], in Hippocampus (PMID 32450180)
- Diazepam inhibits the reaction [[Pentylenetetrazole affects lipid catabolic process] which results in increased abundance of Malondialdehyde], in Thalamus (PMID 32450180)
- Pentylenetetrazole affects lipid catabolic process, in Prefrontal Cortex (PMID 32450180)
- Pentylenetetrazole affects lipid catabolic process, in Hippocampus (PMID 32450180)
- Pentylenetetrazole affects lipid catabolic process, in Thalamus (PMID 32450180)
- [Pentylenetetrazole affects lipid catabolic process] which results in increased abundance of Malondialdehyde, in Prefrontal Cortex (PMID 32450180)
- [Pentylenetetrazole affects lipid catabolic process] which results in increased abundance of Malondialdehyde, in Hippocampus (PMID 32450180)
- [Pentylenetetrazole affects lipid catabolic process] which results in increased abundance of Malondialdehyde, in Thalamus (PMID 32450180)
- daidzin inhibits the reaction [[Pentylenetetrazole affects nitric oxide metabolic process] which results in increased abundance of Nitric Oxide], in Prefrontal Cortex (PMID 32450180)
- daidzin inhibits the reaction [[Pentylenetetrazole affects nitric oxide metabolic process] which results in increased abundance of Nitric Oxide], in Hippocampus (PMID 32450180)
- daidzin inhibits the reaction [[Pentylenetetrazole affects nitric oxide metabolic process] which results in increased abundance of Nitric Oxide], in Thalamus (PMID 32450180)
- Diazepam inhibits the reaction [[Pentylenetetrazole affects nitric oxide metabolic process] which results in increased abundance of Nitric Oxide], in Prefrontal Cortex (PMID 32450180)
- Diazepam inhibits the reaction [[Pentylenetetrazole affects nitric oxide metabolic process] which results in increased abundance of Nitric Oxide], in Hippocampus (PMID 32450180)
- Diazepam inhibits the reaction [[Pentylenetetrazole affects nitric oxide metabolic process] which results in increased abundance of Nitric Oxide], in Thalamus (PMID 32450180)
- Pentylenetetrazole affects nitric oxide metabolic process, in Prefrontal Cortex (PMID 32450180)
- Pentylenetetrazole affects nitric oxide metabolic process, in Hippocampus (PMID 32450180)
- Pentylenetetrazole affects nitric oxide metabolic process, in Thalamus (PMID 32450180)
- [Pentylenetetrazole affects nitric oxide metabolic process] which results in increased abundance of Nitric Oxide, in Prefrontal Cortex (PMID 32450180)
- [Pentylenetetrazole affects nitric oxide metabolic process] which results in increased abundance of Nitric Oxide, in Hippocampus (PMID 32450180)
- [Pentylenetetrazole affects nitric oxide metabolic process] which results in increased abundance of Nitric Oxide, in Thalamus (PMID 32450180)
- carvacryl acetate inhibits the reaction [Pentylenetetrazole results in decreased positive regulation of P-type sodium:potassium-exchanging transporter activity], in Hippocampus, Synaptic Membranes, Subcellular Fractions (PMID 25490531)
- Pentylenetetrazole results in decreased positive regulation of P-type sodium:potassium-exchanging transporter activity, in Hippocampus, Synaptic Membranes, Subcellular Fractions (PMID 25490531)
- daidzin inhibits the reaction [Pentylenetetrazole affects protein folding], in Brain (PMID 32450180)
- Diazepam inhibits the reaction [Pentylenetetrazole affects protein folding], in Brain (PMID 32450180)
- Pentylenetetrazole affects protein folding, in Brain (PMID 32450180)
- [Dronabinol results in increased response to xenobiotic stimulus] which results in increased susceptibility to Pentylenetetrazole, in Body Regions (PMID 26460022)
